TAOK1 (TAO kinase 1)
Signalling relations curated in SPIKE. Organism: Homo sapiens.

Member of: TAO (family)
Interacts with: YWHAG (Y2H) [PMID 17145710]; YWHAB (Y2H) [PMID 17145710]